Reactions and enzymes of one metabolic pathway
- NAD+ synthase (EC 6.3.1.5) [Escherichia coli K-12 nadE; Bacillus subtilis subsp. subtilis str. 168 nadE]; NAD+ synthase (glutamine-hydrolysing) (EC 6.3.5.1) [Homo sapiens NADSYN1; Mus musculus Nadsyn1; Saccharomyces cerevisiae S288C QNS1; Arabidopsis thaliana At1g55090]: ATP + deamido-NAD+ + L-glutamine + H2O = AMP + diphosphate + NAD+ + L-glutamate
   note: natural substrates, nucleotide
   ids: KEGG R00257; MetaCyc NAD-SYNTH-GLN-RXN; BRENDA BR147
- succinate-semialdehyde dehydrogenase [NAD(P)+] (EC 1.2.1.16) [Saccharomyces cerevisiae S288C UGA2; Escherichia coli K-12 sad]; succinate-semialdehyde dehydrogenase (NAD+) (EC 1.2.1.24) [Homo sapiens ALDH2, ALDH5A1; Mus musculus Aldh2, Aldh5a1; Escherichia coli K-12 puuC; Arabidopsis thaliana ALDH5F1]; 2,5-dioxovalerate dehydrogenase (EC 1.2.1.26) [Bacillus subtilis subsp. subtilis str. 168 gucD]; succinate-semialdehyde dehydrogenase (NADP+) (EC 1.2.1.79) [Escherichia coli K-12 gabD; Bacillus subtilis subsp. subtilis str. 168 gabD]; aldose reductase (EC 1.1.1.21) [Homo sapiens AKR1B1; Mus musculus Akr1b7, Akr1b8, Akr1b1; Saccharomyces cerevisiae S288C GRE3]: succinate semialdehyde + NADP+ + H2O = succinate + NADPH + H+
   note: NADH (see R00713); natural substrates
   ids: KEGG R00714; MetaCyc RXN0-5293,SUCCSEMIALDDEHYDROG-RXN; SABIO-RK 1086; BRENDA BR29388
- succinate-semialdehyde dehydrogenase [NAD(P)+] (EC 1.2.1.16) [Saccharomyces cerevisiae S288C UGA2; Escherichia coli K-12 sad]; aminobutyraldehyde dehydrogenase (EC 1.2.1.19) [Homo sapiens ALDH1A1, ALDH9A1, ALDH2; Mus musculus Aldh1a1, Aldh9a1, Aldh2; Escherichia coli K-12 patD, puuC; Arabidopsis thaliana ALDH10A8, ALDH10A9]; glycolaldehyde dehydrogenase (EC 1.2.1.21) [Escherichia coli K-12 aldA]; succinate-semialdehyde dehydrogenase (NAD+) (EC 1.2.1.24) [Homo sapiens ALDH2, ALDH5A1; Mus musculus Aldh2, Aldh5a1; Escherichia coli K-12 puuC; Arabidopsis thaliana ALDH5F1]; 2,5-dioxovalerate dehydrogenase (EC 1.2.1.26) [Bacillus subtilis subsp. subtilis str. 168 gucD]; aldehyde dehydrogenase (NAD+) (EC 1.2.1.3) [Homo sapiens ALDH1A1, ALDH1B1, ALDH3A2, ALDH3B2, ALDH7A1, ALDH9A1, ALDH2; Mus musculus Aldh1a1, Aldh1a7, Aldh1b1, Aldh3a2, Aldh3b2, Aldh3b3, Aldh7a1, Aldh9a1, Aldh2; Saccharomyces cerevisiae S288C ALD2, ALD3, HFD1; Arabidopsis thaliana ALDH22A1, ALDH2B4, ALDH2B7, ALDH2C4, ALDH3F1, ALDH3H1, ALDH3I1, ALDH7B4; Bacillus subtilis subsp. subtilis str. 168 ywdH, aldX, dhaS, aldY]; succinate-semialdehyde dehydrogenase (NADP+) (EC 1.2.1.79) [Escherichia coli K-12 gabD; Bacillus subtilis subsp. subtilis str. 168 gabD]; L-glutamate gamma-semialdehyde dehydrogenase (EC 1.2.1.88) [Homo sapiens ALDH4A1; Mus musculus Aldh4a1; Saccharomyces cerevisiae S288C PUT2; Escherichia coli K-12 putA; Arabidopsis thaliana ALDH12A1; Bacillus subtilis subsp. subtilis str. 168 putC, rocA]: succinate semialdehyde + NAD+ + H2O = succinate + NADH + H+
   note: NADP+ (ec 1.2.1.16, see R00714); natural substrates
   ids: KEGG R00713; MetaCyc RXN0-5293_WOP,SUCCINATE-SEMIALDEHYDE-DEHYDROGENASE-RXN; SABIO-RK 1085; BRENDA BR29388_WOP
- 6-hydroxynicotinate reductase (EC 1.3.7.1): 6-oxo-1,4,5,6-tetrahydronicotinate + oxidized ferredoxin = 6-hydroxynicotinate + reduced ferredoxin + 2 H+
   note: natural substrates, generic, protein
   ids: KEGG R03164; MetaCyc 6-HYDROXYNICOTINATE-REDUCTASE-RXN; BRENDA BR36846
- enamidase (EC 3.5.2.18): 6-oxo-1,4,5,6-tetrahydronicotinate + 2 H2O = 2-formylglutarate + NH3
   note: natural substrates
   ids: KEGG R07984; MetaCyc 3.5.2.18-RXN; BRENDA BR48770
- L-aspartate oxidase (EC 1.4.3.16) [Escherichia coli K-12 nadB; Arabidopsis thaliana AO; Bacillus subtilis subsp. subtilis str. 168 nadB]: L-aspartate + O2 = iminosuccinate + H2O2
   note: iminoaspartate can either be hydrolysed (see R00357) or can be used by ec 2.5.1.72 (see R04292); natural substrates
   ids: KEGG R00481; MetaCyc L-ASPARTATE-OXID-RXN; BRENDA BR36878,BS441340
- no enzyme assigned; aspartate dehydrogenase (EC 1.4.1.21): L-aspartate + NADP+ = 2-iminosuccinate + NADPH + H+
   note: the first step of two-step reaction (see R07165, R07407+R13023); natural substrates
   ids: KEGG R07407; MetaCyc RXN-22981; BRENDA BR53441
- aspartate dehydrogenase (EC 1.4.1.21); no enzyme assigned: L-aspartate + NAD+ = 2-iminosuccinate + NADH + H+
   note: the first step of two-step reaction (see R07164, R07410+R13023); natural substrates
   ids: KEGG R07410; MetaCyc RXN-22981_WOP; BRENDA BR53441_WOP
- oxaloacetase (EC 3.7.1.1); isocitrate lyase (EC 4.1.3.1) [Saccharomyces cerevisiae S288C ICL1; Escherichia coli K-12 aceA; Arabidopsis thaliana ICL]; 2,3-Dimethylmalate lyase (EC 4.1.3.32): (2R,3S)-2,3-dimethylmalate = propanoate + pyruvate
   note: natural substrates
   ids: KEGG R01355; MetaCyc 23-DIMETHYLMALATE-LYASE-RXN; BRENDA BR391,BS1884
- dimethylmaleate hydratase (EC 4.2.1.85): (2R,3S)-2,3-dimethylmalate = dimethylmaleate + H2O
   note: natural substrates
   ids: KEGG R03069; MetaCyc DIMETHYLMALEATE-HYDRATASE-RXN; BRENDA BR48334
- methylitaconate DELTA-isomerase (EC 5.3.3.6): methylitaconate = 2,3-dimethylmaleate
   note: natural substrates
   ids: KEGG R03070; MetaCyc METHYLITACONATE-DELTA-ISOMERASE-RXN; BRENDA BR4
- nicotinamide N-methyltransferase (EC 2.1.1.1) [Homo sapiens NNMT; Mus musculus Nnmt]: S-adenosyl-L-methionine + nicotinamide + H+ = S-adenosyl-L-homocysteine + 1-methylnicotinamide
   note: natural substrates
   ids: KEGG R01269; MetaCyc NICOTINAMIDE-N-METHYLTRANSFERASE-RXN; BRENDA BR40559
- nicotinamide phosphoribosyltransferase (EC 2.4.2.12) [Homo sapiens NAMPT; Mus musculus Nampt]: nicotinamide D-ribonucleotide + diphosphate = nicotinamide + 5-phospho-alpha-D-ribose 1-diphosphate
   note: natural substrates
   ids: KEGG R01271; MetaCyc 2.4.2.12-RXN; SABIO-RK 1488; BRENDA BR44269
- nicotinate riboside kinase (EC 2.7.1.173) [Homo sapiens NMRK1, NMRK2; Mus musculus Nmrk1, Nmrk2; Saccharomyces cerevisiae S288C NRK1]; ribosylnicotinamide kinase (EC 2.7.1.22) [Homo sapiens NMRK1, NMRK2; Mus musculus Nmrk1, Nmrk2; Saccharomyces cerevisiae S288C NRK1; Escherichia coli K-12 nadR]: ATP + 1-(beta-D-ribofuranosyl)-nicotinamide = ADP + beta-nicotinamide D-ribonucleotide
   note: natural substrates
   ids: KEGG R02324; MetaCyc RIBOSYLNICOTINAMIDE-KINASE-RXN; SABIO-RK 2280; BRENDA BR47762
- ribosylnicotinamide kinase (EC 2.7.1.22) [Homo sapiens NMRK1, NMRK2; Mus musculus Nmrk1, Nmrk2; Saccharomyces cerevisiae S288C NRK1; Escherichia coli K-12 nadR]; nicotinamide-nucleotide adenylyltransferase (EC 2.7.7.1) [Homo sapiens NMNAT1, NMNAT2, NMNAT3; Mus musculus Nmnat1, Nmnat2, Nmnat3; Saccharomyces cerevisiae S288C NMA1, NMA2, POF1; Escherichia coli K-12 nadR; Arabidopsis thaliana NMNAT]; nicotinate-nucleotide adenylyltransferase (EC 2.7.7.18) [Homo sapiens NMNAT1, NMNAT2, NMNAT3; Mus musculus Nmnat1, Nmnat2, Nmnat3; Saccharomyces cerevisiae S288C NMA1, NMA2; Escherichia coli K-12 nadD; Arabidopsis thaliana NMNAT; Bacillus subtilis subsp. subtilis str. 168 nadD]: ATP + nicotinamide ribonucleotide = diphosphate + NAD+
   note: natural substrates
   ids: KEGG R00137; MetaCyc 2.7.7.1-RXN; SABIO-RK 706; BRENDA BR47858
- 2-hydroxymethylglutarate dehydrogenase (EC 1.1.1.291): (S)-2-hydroxymethylglutarate + NAD+ = 2-formylglutarate + NADH + H+
   note: natural substrates
   ids: KEGG R07985; MetaCyc 1.1.1.291-RXN; SABIO-RK 14710; BRENDA BR48766
- quinolinate synthase (EC 2.5.1.72) [Escherichia coli K-12 nadA; Arabidopsis thaliana QS; Bacillus subtilis subsp. subtilis str. 168 nadA]: glycerone phosphate + iminosuccinate = pyridine-2,3-dicarboxylate + 2 H2O + phosphate
   note: natural substrates
   ids: KEGG R04292; MetaCyc QUINOLINATE-SYNTHA-RXN; BRENDA BR48966
- nicotinate riboside kinase (EC 2.7.1.173) [Homo sapiens NMRK1, NMRK2; Mus musculus Nmrk1, Nmrk2; Saccharomyces cerevisiae S288C NRK1]: ATP + beta-D-ribosylnicotinate = ADP + nicotinate beta-D-ribonucleotide
   note: natural substrates, nucleotide
   ids: KEGG R03347; MetaCyc RXN-8443; BRENDA BR50054
- 6-hydroxypseudooxynicotine dehydrogenase (EC 1.5.99.14): 1-(6-hydroxypyridin-3-yl)-4-(methylamino)butan-1-one + acceptor + H2O = 1-(2,6-dihydroxypyridin-3-yl)-4-(methylamino)butan-1-one + reduced acceptor
   note: natural substrates, generic
   ids: KEGG R07514; MetaCyc R162-RXN; BRENDA BR50155
- nicotine dehydrogenase (EC 1.5.99.4): (R,S)-Nicotine + Acceptor + H2O <=> (S)-6-Hydroxynicotine + Reduced acceptor
   note: natural substrates, generic
   ids: KEGG R02860
- nicotine dehydrogenase (EC 1.5.99.4): (R,S)-Nicotine + Acceptor + H2O <=> (R)-6-Hydroxynicotine + Reduced acceptor
   note: natural substrates, generic
   ids: KEGG R07946
- NAD+ diphosphatase (EC 3.6.1.22) [Homo sapiens FLAD1, NUDT12, NUDT13, NUDT6; Mus musculus Flad1, Nudt12, Nudt13, Nudt6; Saccharomyces cerevisiae S288C NPY1; Escherichia coli K-12 nudC; Arabidopsis thaliana NUDT10, NUDT19, NUDT1, NUDT2, NUDT4, NUDT6, NUDT7]; UDP-sugar diphosphatase (EC 3.6.1.45) [Escherichia coli K-12 ushA];  (EC 3.1.3); acid phosphatase (EC 3.1.3.2) [Homo sapiens ACP7, ACP5, ACP1, ACP2, ACP3; Mus musculus Acp7, Acp5, Acp1, Acp2, Acp3; Saccharomyces cerevisiae S288C PHO3, PHO5, PHO11, PHO12, DIA3, LTP1; Escherichia coli K-12 aphA; Arabidopsis thaliana PAP10, PAP11, PAP12, PAP13, PAP15, PAP17, PAP18, PAP19, PAP20, PAP21, PAP22, PAP23]; 5'-nucleotidase (EC 3.1.3.5) [Homo sapiens NT5C1A, NT5C1B, NT5C3A, NT5C3B, NT5C2, NT5E, ACP3; Mus musculus Nt5c1a, Nt5c1b, Nt5c3a, Nt5c3b, Nt5c2, Nt5e, Acp3; Saccharomyces cerevisiae S288C SMN1; Escherichia coli K-12 nagD, surE, ushA, yjjG, yrfG; Bacillus subtilis subsp. subtilis str. 168 yfkN, suhB, yutF]: nicotinamide mononucleotide + H2O = nicotinamide riboside + phosphate
   note: natural substrates, nucleotide
   ids: KEGG R02323; MetaCyc RXN-5841; BRENDA BS392887
- NAD+ diphosphatase (EC 3.6.1.22) [Homo sapiens FLAD1, NUDT12, NUDT13, NUDT6; Mus musculus Flad1, Nudt12, Nudt13, Nudt6; Saccharomyces cerevisiae S288C NPY1; Escherichia coli K-12 nudC; Arabidopsis thaliana NUDT10, NUDT19, NUDT1, NUDT2, NUDT4, NUDT6, NUDT7]; nucleotide diphosphatase (EC 3.6.1.9) [Homo sapiens ASMTL, ENPP1, ENPP3, NUDT15; Mus musculus Enpp1, Enpp3, Nudt15; Saccharomyces cerevisiae S288C NPP1, NPP2, YOR111W; Escherichia coli K-12 yhdE, nudI; Bacillus subtilis subsp. subtilis str. 168 maf]: deamino-NAD+ + H2O = deamino-NMN + AMP
   note: natural substrates, nucleotide
   ids: KEGG R03004; BRENDA BS141290
-  (EC 3.1.3); 5'-nucleotidase (EC 3.1.3.5) [Homo sapiens NT5C1A, NT5C1B, NT5C3A, NT5C3B, NT5C2, NT5E, ACP3; Mus musculus Nt5c1a, Nt5c1b, Nt5c3a, Nt5c3b, Nt5c2, Nt5e, Acp3; Saccharomyces cerevisiae S288C SMN1; Escherichia coli K-12 nagD, surE, ushA, yjjG, yrfG; Bacillus subtilis subsp. subtilis str. 168 yfkN, suhB, yutF]: Nicotinate D-ribonucleotide + H2O <=> Nicotinate D-ribonucleoside + Orthophosphate
   note: The conversion of |FRAME: NICOTINATE_NUCLEOTIDE| to |FRAME: CPD-8259| has been documented in germinating mungbeans (|FRAME: TAX-3916|) |CITS: [17888466]|; natural substrates, nucleotide
   ids: KEGG R03346; MetaCyc RXN-14227
- no enzyme assigned: 2,6-Dihydroxynicotinate + H2O + Oxygen <=> Maleamate + CO2 + Formate
   note: multi-step reaction; natural substrates, multi-step reaction
   ids: KEGG R07983; MetaCyc RXN-7586
- aldehyde oxidase (EC 1.2.3.1) [Homo sapiens AOX1; Mus musculus Aox1, Aox2, Aox3, Aox4; Arabidopsis thaliana AAO4, GLOX1]: 1-Methylnicotinamide + Oxygen + H2O <=> N1-Methyl-4-pyridone-5-carboxamide + Hydrogen peroxide + H+
   note: natural substrates
   ids: KEGG R04085
-  (EC SPONTANEOUS): 2 2,3,6-Trihydroxypyridine + 2 Oxygen <=> Blue pigment + 2 Hydrogen peroxide
   note: O2 spontaneously   non-enzymatic; natural substrates
   ids: KEGG R07948
- no enzyme assigned: 2,3,6-Trihydroxypyridine + Oxygen + H+ <=> Maleamate + 2 H+ + CO2
   note: multi-step reaction; natural substrates, multi-step reaction
   ids: KEGG R07949
- aldehyde oxidase (EC 1.2.3.1) [Homo sapiens AOX1; Mus musculus Aox1, Aox2, Aox3, Aox4; Arabidopsis thaliana AAO4, GLOX1]: 1-Methylnicotinamide + Oxygen + H2O <=> N1-Methyl-2-pyridone-5-carboxamide + Hydrogen peroxide + H+
   note: natural substrates
   ids: KEGG R08408
- no enzyme assigned: (S)-2-(Hydroxymethyl)glutarate <=> 2-Methyleneglutarate + H2O
   note: enzyme not yet characterized; natural substrates
   ids: KEGG R07986; MetaCyc RXN-7640
- no enzyme assigned: Nicotinate + Glycine + ATP <=> Nicotinurate + AMP + Diphosphate
   note: multi-step reaction (similar to R01422+R02452)   intermediate (Nicotinoyl-CoA); natural substrates, multi-step reaction
   ids: KEGG R01723
- no enzyme assigned: Nicotine + CO2 + H+ <=> 1-Methylpyrrolinium + Nicotinate
   note: nicotine synthase   multi-step reaction   incomplete reaction (requiring NADPH [CPD:C00005] and oxygen [CPD:C00007]); natural substrates, multi-step reaction
   ids: KEGG R02861
-  (EC SPONTANEOUS): 2,6-Dihydroxypseudooxynicotine <=> 2,6-Dihydroxy-N-methylmyosmine + H2O
   note: spontaneous; natural substrates
   ids: KEGG R07947
- 6-hydroxynicotinate dehydrogenase (EC 1.17.3.3): 6-hydroxynicotinate + H2O + O2 = 2,6-dihydroxynicotinate + H2O2
   note: natural substrates
   ids: KEGG R07221; MetaCyc RXN-7585; BRENDA BR48029
- 6-hydroxynicotinate 3-monooxygenase (EC 1.14.13.114): 6-hydroxynicotinate + NADH + H+ + O2 = 2,5-dihydroxypyridine + NAD+ + H2O + CO2
   note: natural substrates
   ids: KEGG R08764; MetaCyc RXN-7573; BRENDA BR49148
- aryl-acylamidase (EC 3.5.1.13); nicotinamidase (EC 3.5.1.19) [Saccharomyces cerevisiae S288C PNC1; Escherichia coli K-12 pncA; Arabidopsis thaliana NIC1, NIC2, NIC3]; amidase (EC 3.5.1.4) [Saccharomyces cerevisiae S288C AMD2; Arabidopsis thaliana AMI1, At4g34880]: nicotinamide + H2O = nicotinate + NH3
   note: natural substrates
   ids: KEGG R01268; MetaCyc NICOTINAMID-RXN; BRENDA BR26099
- nicotinate phosphoribosyltransferase (EC 6.3.4.21) [Homo sapiens NAPRT; Mus musculus Naprt; Saccharomyces cerevisiae S288C NPT1; Escherichia coli K-12 pncB; Arabidopsis thaliana NAPRT1, NAPRT2; Bacillus subtilis subsp. subtilis str. 168 pncB]: nicotinate + 5-phospho-alpha-D-ribose 1-diphosphate + ATP + H2O = beta-nicotinate D-ribonucleotide + diphosphate + ADP + phosphate
   note: natural substrates, nucleotide
   ids: KEGG R01724; MetaCyc NICOTINATEPRIBOSYLTRANS-RXN; BRENDA BR47484
- NMN nucleosidase (EC 3.2.2.14); ADP-ribosyl cyclase/cyclic ADP-ribose hydrolase (EC 3.2.2.6) [Homo sapiens BST1, CD38, IL18RAP, IL18R1, IL1RAP, IL1R1, IL1RL1, IL1RL2, IL1RAPL1, IL1RAPL2, SARM1; Mus musculus Bst1, Cd38, Il18rap, Il18r1, Il1rap, Il1r1, Il1rl1, Il1rl2, Il1rapl1, Il1rapl2, Sarm1; Arabidopsis thaliana ADR2, CHL1, CHS1, CSA1, DSC1, DSC2, LAZ5, PP2A5, PP2A6, PP2A8, RBA1, RLM1A; Bacillus subtilis subsp. subtilis str. 168 yddK]: beta-nicotinamide D-ribonucleotide + H2O = D-ribose 5-phosphate + nicotinamide
   note: natural substrates, nucleotide
   ids: KEGG R01270; MetaCyc NMNNUCLEOSID-RXN; BRENDA BR19226
- nicotinamide-nucleotide amidase (EC 3.5.1.42) [Escherichia coli K-12 pncC]: beta-nicotinamide D-ribonucleotide + H2O = beta-nicotinate D-ribonucleotide + NH3
   note: natural substrates, nucleotide
   ids: KEGG R02322; MetaCyc NMNAMIDOHYDRO-RXN; BRENDA BR22692
- 2,6-dihydroxypseudooxynicotine hydrolase (EC 3.7.1.19): 1-(2,6-dihydroxypyridin-3-yl)-4-(methylamino)butan-1-one + H2O = 2,6-dihydroxypyridine + 4-methylaminobutanoate
   note: natural substrates
   ids: KEGG R07515; MetaCyc R181-RXN; SABIO-RK 13043; BRENDA BR50199
- purine nucleosidase (EC 3.2.2.1) [Arabidopsis thaliana NSH3]; NMN nucleosidase (EC 3.2.2.14); uridine nucleosidase (EC 3.2.2.3) [Saccharomyces cerevisiae S288C URH1; Arabidopsis thaliana URH1, URH2]; ribosylpyrimidine nucleosidase (EC 3.2.2.8) [Escherichia coli K-12 rihB]: nicotinamide riboside + H2O = nicotinamide + D-ribose
   note: natural substrates
   ids: KEGG R01273; MetaCyc RXN-8441; BRENDA BS214523,BS430911
-  (EC 2.4.2); purine-nucleoside phosphorylase (EC 2.4.2.1) [Homo sapiens LACC1, PNP; Mus musculus Lacc1, Pnp; Saccharomyces cerevisiae S288C PNP1; Escherichia coli K-12 deoD, pgeF, ppnP, xapA; Bacillus subtilis subsp. subtilis str. 168 deoD, pgeF, punA]; ribosylnicotinamide kinase (EC 2.7.1.22) [Homo sapiens NMRK1, NMRK2; Mus musculus Nmrk1, Nmrk2; Saccharomyces cerevisiae S288C NRK1; Escherichia coli K-12 nadR]: nicotinamide riboside + phosphate = nicotinamide + alpha-D-ribose 1-phosphate
   note: natural substrates
   ids: KEGG R02294; MetaCyc RXN0-7092; BRENDA BS323192
- purine-nucleoside phosphorylase (EC 2.4.2.1) [Homo sapiens LACC1, PNP; Mus musculus Lacc1, Pnp; Saccharomyces cerevisiae S288C PNP1; Escherichia coli K-12 deoD, pgeF, ppnP, xapA; Bacillus subtilis subsp. subtilis str. 168 deoD, pgeF, punA]: Nicotinate D-ribonucleoside + Orthophosphate <=> Nicotinate + alpha-D-Ribose 1-phosphate + H+
   note: natural substrates, nucleotide
   ids: KEGG R02295
- maleamate amidohydrolase (EC 3.5.1.107): maleamate + H2O = maleate + NH3
   note: natural substrates
   ids: KEGG R03540; MetaCyc RXN-646; SABIO-RK 3324; BRENDA BR49201
- 2-methyleneglutarate mutase (EC 5.4.99.4): 2-Methyleneglutarate = 2-methylene-3-methylsuccinate
   note: natural substrates
   ids: KEGG R03908; MetaCyc 2-METHYLENEGLUTARATE-MUTASE-RXN; BRENDA BR251,BS368784
- nicotinate dehydrogenase (EC 1.17.1.5): nicotinate + H2O + NADP+ = 6-hydroxynicotinate + NADPH + H+
   note: natural substrates
   ids: KEGG R01720; MetaCyc RXN-7637; BRENDA BR48018
- 2'-phospho-ADP-ribosyl cyclase/2'-phospho-cyclic-ADP-ribose transferase (EC 2.4.99.20) [Homo sapiens CD38; Mus musculus Cd38];  NAD+ glycohydrolase (EC 3.2.2.5) [Homo sapiens SIRAL1, SIRAL2; Mus musculus Art2a, Art2b, Siral1, Siral2]: NADP+ + nicotinate = nicotinate-adenine dinucleotide phosphate + nicotinamide
   note: natural substrates
   ids: KEGG R00119; MetaCyc RXN-13973; SABIO-RK 7319; BRENDA BR50955
- 2,5-dihydroxypyridine 5,6-dioxygenase (EC 1.13.11.9): 2,5-dihydroxypyridine + O2 = N-formylmaleamic acid
   note: natural substrates
   ids: KEGG R09125; MetaCyc 1.13.11.9-RXN; SABIO-RK 15162; BRENDA BR37124
- nicotinate-nucleotide diphosphorylase (carboxylating) (EC 2.4.2.19) [Homo sapiens QPRT; Mus musculus Qprt; Saccharomyces cerevisiae S288C BNA6; Escherichia coli K-12 nadC; Arabidopsis thaliana QPT; Bacillus subtilis subsp. subtilis str. 168 nadC]: beta-nicotinate D-ribonucleotide + diphosphate + CO2 = pyridine-2,3-dicarboxylate + 5-phospho-alpha-D-ribose 1-diphosphate
   note: natural substrates
   ids: KEGG R03348; MetaCyc QUINOPRIBOTRANS-RXN; SABIO-RK 3155; BRENDA BR47506
- nicotinamide-nucleotide adenylyltransferase (EC 2.7.7.1) [Homo sapiens NMNAT1, NMNAT2, NMNAT3; Mus musculus Nmnat1, Nmnat2, Nmnat3; Saccharomyces cerevisiae S288C NMA1, NMA2, POF1; Escherichia coli K-12 nadR; Arabidopsis thaliana NMNAT]; nicotinate-nucleotide adenylyltransferase (EC 2.7.7.18) [Homo sapiens NMNAT1, NMNAT2, NMNAT3; Mus musculus Nmnat1, Nmnat2, Nmnat3; Saccharomyces cerevisiae S288C NMA1, NMA2; Escherichia coli K-12 nadD; Arabidopsis thaliana NMNAT; Bacillus subtilis subsp. subtilis str. 168 nadD]: ATP + beta-nicotinate D-ribonucleotide = diphosphate + deamido-NAD+
   note: natural substrates
   ids: KEGG R03005; MetaCyc NICONUCADENYLYLTRAN-RXN; SABIO-RK 11646,2857; BRENDA BR47865
- 2,6-dihydroxypyridine 3-monooxygenase (EC 1.14.13.10): 2,6-dihydroxypyridine + NADH + H+ + O2 = 2,3,6-trihydroxypyridine + NAD+ + H2O
   note: natural substrates
   ids: KEGG R04130; MetaCyc 1.14.13.10-RXN; SABIO-RK 3851; BRENDA BR40437
- maleate isomerase (EC 5.2.1.1): Maleate = fumarate
   note: natural substrates
   ids: KEGG R01087; MetaCyc MALEATE-ISOMERASE-RXN; SABIO-RK 1349; BRENDA BR208
- N-formylmaleamate deformylase (EC 3.5.1.106): N-formylmaleamic acid + H2O = maleamate + formate
   note: natural substrates
   ids: KEGG R09126; MetaCyc RXN-11318; BRENDA BR49200
- NAD+ synthase (EC 6.3.1.5) [Escherichia coli K-12 nadE; Bacillus subtilis subsp. subtilis str. 168 nadE]; NAD+ synthase (glutamine-hydrolysing) (EC 6.3.5.1) [Homo sapiens NADSYN1; Mus musculus Nadsyn1; Saccharomyces cerevisiae S288C QNS1; Arabidopsis thaliana At1g55090]: ATP + deamido-NAD+ + NH3 = AMP + diphosphate + NAD+
   note: natural substrates
   ids: KEGG R00189; MetaCyc NAD-SYNTH-NH3-RXN; SABIO-RK 13688; BRENDA BR96
-  NAD+ glycohydrolase (EC 3.2.2.5) [Homo sapiens SIRAL1, SIRAL2; Mus musculus Art2a, Art2b, Siral1, Siral2]; ADP-ribosyl cyclase/cyclic ADP-ribose hydrolase (EC 3.2.2.6) [Homo sapiens BST1, CD38, IL18RAP, IL18R1, IL1RAP, IL1R1, IL1RL1, IL1RL2, IL1RAPL1, IL1RAPL2, SARM1; Mus musculus Bst1, Cd38, Il18rap, Il18r1, Il1rap, Il1r1, Il1rl1, Il1rl2, Il1rapl1, Il1rapl2, Sarm1; Arabidopsis thaliana ADR2, CHL1, CHS1, CSA1, DSC1, DSC2, LAZ5, PP2A5, PP2A6, PP2A8, RBA1, RLM1A; Bacillus subtilis subsp. subtilis str. 168 yddK];  (EC 3.5.1); NAD+ ADP-ribosyltransferase (EC 2.4.2.30) [Homo sapiens PARP1, PARP2, TNKS, TNKS2; Mus musculus Parp1, Parp2, Tnks, Tnks2; Arabidopsis thaliana PARP1, PARP2]: NAD+ + H2O = ADP-D-ribose + nicotinamide + H+
   note: natural substrates
   ids: KEGG R00102; MetaCyc NADNUCLEOSID-RXN,RXN-13859; SABIO-RK 683; BRENDA BR16043
- NAD(P)+ transhydrogenase (Si-specific) (EC 1.6.1.1) [Escherichia coli K-12 sthA]; NAD(P)+ transhydrogenase (Re/Si-specific) (EC 1.6.1.2); NAD(P)+ transhydrogenase (EC 1.6.1.3); proton-translocating NAD(P)+ transhydrogenase (EC 7.1.1.1) [Homo sapiens NNT; Mus musculus Nnt; Escherichia coli K-12 pntA, pntB]: NADPH + NAD+ = NADP+ + NADH
   note: specific for the B-faces of both NADP+ and NAD+ (ec 1.6.1.1)   specific for the B-face of NADP+ and the A-face of NAD+ (ec 1.6.1.2); natural substrates
   ids: KEGG R00112; MetaCyc PYRNUTRANSHYDROGEN-RXN,TRANS-RXN0-277; SABIO-RK 692; BRENDA BR36919
- NAD+ kinase (EC 2.7.1.23) [Homo sapiens NADK2, NADK; Mus musculus Nadk2, Nadk; Saccharomyces cerevisiae S288C UTR1; Escherichia coli K-12 nadK; Arabidopsis thaliana NADK1, NADK2, NADKC; Bacillus subtilis subsp. subtilis str. 168 ppnKA, nadK2]; NAD+ 3'-kinase (EC 2.7.1.236);  (EC 2.7.1.M29): ATP + NAD+ = ADP + NADP+
   note: natural substrates
   ids: KEGG R00104; MetaCyc NAD-KIN-RXN,RXN-22703; SABIO-RK 47; BRENDA BR47763,BR53427
-  (EC 3.1.3); alkaline phosphatase (EC 3.1.3.1) [Homo sapiens ALPP, ALPI, ALPG, ALPL; Mus musculus Iap, Alpg, Alpl; Saccharomyces cerevisiae S288C PHO8; Escherichia coli K-12 phoA; Bacillus subtilis subsp. subtilis str. 168 phoB, phoA, phoD]; nocturnin (EC 3.1.3.108) [Homo sapiens NOCT; Mus musculus Noct]: NADP+ + H2O = NAD+ + phosphate
   note: natural substrates
   ids: KEGG R00118; MetaCyc RXN-5822; SABIO-RK 697; BRENDA BR53035
- ADP-ribose diphosphatase (EC 3.6.1.13) [Homo sapiens NUDT14, NUDT5, NUDT9; Mus musculus Nudt14, Nudt5, Nudt9; Saccharomyces cerevisiae S288C YSA1; Escherichia coli K-12 nudF; Arabidopsis thaliana At4g24730, NUDT10, NUDT14, NUDT23, NUDT2, NUDT4, NUDT6, NUDT7; Bacillus subtilis subsp. subtilis str. 168 nudF]; FAD diphosphatase (EC 3.6.1.18) [Homo sapiens FLAD1, NUDT6; Mus musculus Flad1, Nudt6; Saccharomyces cerevisiae S288C FPY1; Arabidopsis thaliana NUDT23]; ADP-sugar diphosphatase (EC 3.6.1.21) [Arabidopsis thaliana NUDT14]; NAD+ diphosphatase (EC 3.6.1.22) [Homo sapiens FLAD1, NUDT12, NUDT13, NUDT6; Mus musculus Flad1, Nudt12, Nudt13, Nudt6; Saccharomyces cerevisiae S288C NPY1; Escherichia coli K-12 nudC; Arabidopsis thaliana NUDT10, NUDT19, NUDT1, NUDT2, NUDT4, NUDT6, NUDT7]; UDP-sugar diphosphatase (EC 3.6.1.45) [Escherichia coli K-12 ushA]; nucleotide diphosphatase (EC 3.6.1.9) [Homo sapiens ASMTL, ENPP1, ENPP3, NUDT15; Mus musculus Enpp1, Enpp3, Nudt15; Saccharomyces cerevisiae S288C NPP1, NPP2, YOR111W; Escherichia coli K-12 yhdE, nudI; Bacillus subtilis subsp. subtilis str. 168 maf]; nicotinamide-nucleotide adenylyltransferase (EC 2.7.7.1) [Homo sapiens NMNAT1, NMNAT2, NMNAT3; Mus musculus Nmnat1, Nmnat2, Nmnat3; Saccharomyces cerevisiae S288C NMA1, NMA2, POF1; Escherichia coli K-12 nadR; Arabidopsis thaliana NMNAT]; oligonucleotidase (EC 3.1.13.3); phosphodiesterase I (EC 3.1.4.1) [Homo sapiens ENPP1, ENPP3, FAN1; Mus musculus Enpp1, Enpp3, Fan1; Saccharomyces cerevisiae S288C NPP1, NPP2; Arabidopsis thaliana FAN1]: NAD+ + H2O = 5'-AMP + NMN
   note: natural substrates
   ids: KEGG R00103; MetaCyc NADPYROPHOSPHAT-RXN; SABIO-RK 684; BRENDA BS139758
Gene names in square brackets are Swiss-Prot proteins with that EC number.

Pathway: Nicotinate and nicotinamide metabolism (KEGG pathway; reactions matched in BKMS-react)